# sphingomyelin phosphodiesterase 2
Class: enzyme
Family: Sphingomyelin phosphodiesterase
Genes: human SMPD2; mouse Smpd2; rat Smpd2

Ligands:
- inhibitor A [PMID: 12482429] (inhibitor, inhibition; pKi 5.8; bovine; PMID 12482429)